MNXR193309: enoyl-[acyl-carrier-protein] reductase (NADH)

Reaction: NADH + a (2E)-11-methyldodec-2-enoyl-[acp] + H(+) = an 11-methyldodecanoyl-[acp] + NAD(+)
Mass and charge balanced.
EC numbers: 1.3.1.9 (enoyl-[acyl-carrier-protein] reductase (NADH))

The same reaction in each source database:
- MetaCyc RXN-21662: an 11-methyldodecanoyl-[acp] + NAD+ <= a (2E)-11-methyldodec-2-enoyl-[acp] + NADH + H+
